AIM36 (SGD:S000004766)
GO-CAM causal activity model. Organism: Saccharomyces cerevisiae S288C.

Annotated activities:
- AIM36 has no recorded molecular function [GO_REF:0000015]
- AIM36 has no recorded biological process [GO_REF:0000015]
Other statements:
- AIM36 (located in mitochondrion) [PMID 14576278]